PPP1R8 (protein phosphatase 1, regulatory (inhibitor) subunit 8)
Signalling relations curated in SPIKE. Organism: Homo sapiens.

- Member of: PP1 (complex)
- Interacts with: STC2 (IP) [PMID 16169070]; GBP7 (Y2H) [PMID 16169070]; CRMP1 (IP) [PMID 16169070]; SETDB1 (IP) [PMID 16169070]; PPP1CA (IP) [PMID 15231748, 16189514]; PPP1CB (Y2H) [PMID 17145710, 17353931]; CDC5L (IP) [PMID 10827081, 16189514]; NME2 (Y2H) [PMID 17145710, 17353931]; SF3A2 [PMID 17332742]; GBP2 (IP) [PMID 16169070]; ERG28 (IP) [PMID 16169070]